ELK4 (ELK4, ETS-domain protein (SRF accessory protein 1))
Signalling relations curated in SPIKE. Organism: Homo sapiens.

- Member of: ELKs (family)
- Upstream: MAPK8 activates (+) ELK4 by phosphorylation [Janknecht 1997, PMID 9020136]
- Upstream: MAPK7 activates (+) ELK4 by phosphorylation [Kamakura 1999, PMID 10473620]
- Interacts with: ID1 [PMID 10022839]; ID2 [PMID 10022839]; ID3 [PMID 10022839]